Relations of Homo sapiens FAM86JP in Comparative Toxicogenomics Database, through Pathway Commons

FAM86JP is affected by Resveratrol [PMID 23557933]; cisplatin [PMID 27392435]; paracetamol [PMID 29067470]; perfluorononanoic acid [PMID 32588087]; prothioconazole [PMID 35048155]; sunitinib [PMID 31533062].